TRNA-queuosine biosynthesis in Xylella fastidiosa (strain M23)

Class: tRNA modification

Member: S-adenosylmethionine:tRNA ribosyltransferase-isomerase, gene queA (XfasM23_0592), UniProt B2I961, EC 2.4.99.17
  7-aminomethyl-7-carbaguanosine(34) in tRNA + S-adenosyl-L-methionine = epoxyqueuosine(34) in tRNA + adenine + L-methionine + 2 H(+) [RHEA:32155]
  Location: Cytoplasm
  Evidence for the pathway: by sequence model
Member: NADPH-dependent 7-cyano-7-deazaguanine reductase, gene queF (XfasM23_1487), UniProt B2I6I8, EC 1.7.1.13
  7-aminomethyl-7-carbaguanine + 2 NADP(+) = 7-cyano-7-carbaguanine + 2 NADPH + 3 H(+) [RHEA:13409]
  Location: Cytoplasm
  Evidence for the pathway: by sequence model
Member: Queuine tRNA-ribosyltransferase, gene tgt (XfasM23_0167), UniProt B2I6T4, EC 2.4.2.29
  7-aminomethyl-7-carbaguanine + guanosine(34) in tRNA = 7-aminomethyl-7-carbaguanosine(34) in tRNA + guanine [RHEA:24104]
  Cofactors: Zn(2+)
  Evidence for the pathway: by sequence model
